MNXR175108: xenobiotic-transporting ATPase

Reaction: 6'''-deamino-6'''-hydroxyneomycin C [side 1] + H(+) [side 2] + ADP [side 2] + phosphate [side 2] = 6'''-deamino-6'''-hydroxyneomycin C [side 2] + ATP [side 2] + H2O [side 2]
Mass and charge balanced. Transport between compartments.
Compounds:
- 6'''-deamino-6'''-hydroxyneomycin C (MNXM10351; chebi:65031), C23H50N5O14, charge 5, SMILES [NH3+]C[C@H]1O[C@H](O[C@H]2[C@H](O[C@@H]3O[C@H](CO)[C@@H](O[C@H]4O[C@H](CO)[C@@H](O)[C@H](O)[C@H]4[NH3+])[C@H]3O)[C@@H](O)[C@H]([NH3+])C[C@@H]2[NH3+])[C@H]([NH3+])[C@@H](O)[C@@H]1O
- H(+) (MNXM1; mnx:PROTON), H, charge 1, SMILES [H+]
- ADP (MNXM40333; chebi:456216), C10H12N5O10P2, charge -3, SMILES NC1=NC=NC2=C1N=CN2[C@@H]1O[C@H](COP(=O)([O-])OP(=O)([O-])[O-])[C@@H](O)[C@H]1O
- phosphate (MNXM9; chebi:43474), HO4P, charge -2, SMILES [H]OP(=O)([O-])[O-]
- ATP (MNXM3; chebi:30616), C10H12N5O13P3, charge -4, SMILES NC1=NC=NC2=C1N=CN2[C@@H]1O[C@H](COP(=O)([O-])OP(=O)([O-])OP(=O)([O-])[O-])[C@@H](O)[C@H]1O
- H2O (WATER; mnx:WATER), H2O, charge 0, SMILES [H]O[H]
EC numbers: 3.6.3.44 (Transferred entry: 7.6.2.2)

The same reaction in each source database:
- ModelSEED rxn18806 (xenobiotic-transporting ATPase; 3.6.3.44-RXN.ce.metaexp.CPD-14166_CPD-14166; ATP phosphohydrolase (steroid-exporting); ATP phosphohydrolase (xenobiotic-exporting); MDR protein; P-glycoprotein; PDR protein; multidrug-resistance protein; pleiotropic-drug-resistance protein; steroid-transporting ATPase): H2O [inside] + ATP [inside] + 6'''-Deamino-6'''-hydroxyneomycin C [inside] = ADP [inside] + Phosphate [inside] + H+ [inside] + 6'''-Deamino-6'''-hydroxyneomycin C [outside]
